Organism: Homo sapiens

Regulation collected from pathway and interaction resources:
1. PRKG1 (cGMP-dependent protein kinase 1) acts on [this gene product] [PhosphoSite, iPTMnet; PMID 23831687]
2. AR (Androgen receptor) regulates transcription of [this gene product] [HTRIdb; PMID 20610535]
3. Phosphorylation at Ser409 by PRKG1 [PhosphoSite]
4. Phosphorylation at Ser434 by PRKG1 [PhosphoSite]

Intercellular roles and location: ecm, extracellular, intracellular, secreted

Target: CCDC80
Identifier: Q76M96
Protein name: Coiled-coil domain-containing protein 80